iCW773R: Respiration
Organism: Corynebacterium glutamicum ATCC 13032
1 reaction.
The model file names no subsystems; reactions are grouped by the subsystem or pathway that their identifiers have in BiGG, VMH, KEGG or MetaCyc, so a group may be only a fragment of its pathway.

- ATP + Phosphate <-> ADP + Diphosphate in the cytosol. polyphosphate kinase (EC 2.7.4.1), no gene assigned.